Reaction: 2,22,25-trideoxyecdysone = 2,22-dideoxyecdysone
Not balanced or not checked.
Compounds:
- 2,22,25-trideoxyecdysone (MNXM6663; chebi:19290), C27H44O3, charge 0, SMILES CC(C)CCC[C@@H](C)[C@H]1CC[C@@]2(O)C3=CC(=O)[C@@H]4C[C@@H](O)CC[C@]4(C)[C@H]3CC[C@]12C
- 2,22-dideoxyecdysone (MNXM6852; chebi:80530), C27H44O4, charge 0, SMILES C[C@H](CCCC(C)(C)O)[C@H]1CC[C@@]2(O)C3=CC(=O)[C@@H]4C[C@@H](O)CC[C@]4(C)[C@H]3CC[C@]12C

The same reaction in each source database:
- KEGG: 2,22,25-Trideoxyecdysone <=> 2,22-Dideoxyecdysone
- ModelSEED: 3beta,5beta-Ketodiol = 2,22-Dideoxyecdysone

Names: R08133
EC numbers: 1.14.-.-
Source identifiers: KEGG R08133, ModelSEED rxn11519
MetaNetX MNXR111711
